# Phosphoribosylformylglycinamidine synthase subunit PurL (gene PURL, UniProt A7H373, HMDBP13454); also called FGAM synthase, Formylglycinamide ribonucleotide amidotransferase subunit II, Glutamine amidotransferase PurL, Phosphoribosylformylglycinamidine synthase subunit II, FGAR amidotransferase II, FGAR-AT II

Organism: Campylobacter jejuni subsp. doylei 269.97
EC: 6.3.5.3
Specific function: Part of the phosphoribosylformylglycinamidine synthase complex involved in the purines biosynthetic pathway. Catalyzes the ATP-dependent conversion of formylglycinamide ribonucleotide (FGAR) and glutamine to yield formylglycinamidine ribonucleotide (FGAM) and glutamate. The FGAM synthase complex is composed of three subunits. PurQ produces an ammonia molecule by converting glutamine to glutamate. PurL transfers the ammonia molecule to FGAR to form FGAM in an ATP-dependent manner. PurS interacts with PurQ and PurL and is thought to assist in the transfer of the ammonia molecule from PurQ to PurL.
Domains: AIRS (PF00586), AIRS_C (PF02769), FGAR-AT_linker (PF18072)

## Associated metabolites
Acetamidine

## Pathways
Biosynthesis of secondary metabolites (map01110); IMP biosynthesis via de novo pathway; Purine metabolism (map00230)

## Gene Ontology
Biological process: 'de novo' IMP biosynthetic process
Cellular component: cytoplasm
Molecular function: magnesium ion binding; ATP binding; phosphoribosylformylglycinamidine synthase activity